MDC1 (mediator of DNA damage checkpoint 1)
Homo sapiens, PhosphoSitePlus regulatory sites

Protein type: Cell cycle regulation
UniProt: Q14676

Modified sites with a known effect (19):
- T4 phosphorylation: ____MEDtQAIDWDV | function: molecular association, regulation; intracellular localization | process: cell cycle regulation; DNA repair, induced | protein binding: MDC1 (induced) | note: maintenance of chrosome stabiliy | PMID 22234877; 28193847
- S20 phosphorylation: EEEETEQsSESLRCN | function: intracellular localization | process: cell cycle regulation | note: maintenance of chrosome stabiliy | PMID 28193847
- K45 dimethylation: SGAHGPEkDFPLHLG | function: molecular association, regulation; ubiquitination | process: DNA repair, altered | protein binding: ATM (induced); RNF8 (disrupted) | note: demethylation promotes ubiquitination | PMID 24240613; 30022091
- T98 phosphorylation: DCGSLNGtQILRPPK | domain FHA | function: molecular association, regulation; protein conformation | process: cell cycle regulation; DNA repair, induced; signaling pathway regulation | protein binding: MDC1 (induced); BRCA1 (induced); 53BP1 (induced) | note: T98A mutation disrupts MDC1 dimerization ; ATM signaling following DNA damage; important for the structural stability of MDC1 | PMID 21705321; 22234877
- S218 phosphorylation: PFAFNLNsDTDVEEG | function: molecular association, regulation | process: cell cycle regulation | protein binding: NBS1 (induced) | note: MDC1-NBS1 interaction regulates intra-S-phase checkpoint activation | PMID 18678890
- T220 phosphorylation: AFNLNSDtDVEEGQQ | function: molecular association, regulation | process: cell cycle regulation | protein binding: NBS1 (induced) | note: MDC1-NBS1 interaction regulates intra-S-phase checkpoint activation | PMID 18678890
- S299 phosphorylation: SQPPGEDsDTDVDDD | function: molecular association, regulation | process: cell cycle regulation | protein binding: NBS1 (induced) | note: MDC1-NBS1 interaction regulates intra-S-phase checkpoint activation | PMID 18678890
- T301 phosphorylation: PPGEDSDtDVDDDSR | function: molecular association, regulation | process: cell cycle regulation | protein binding: NBS1 (induced) | note: MDC1-NBS1 interaction regulates intra-S-phase checkpoint activation | PMID 18678890
- S329 phosphorylation: QPFGFIDsDTDAEEE | function: molecular association, regulation | process: cell cycle regulation | protein binding: NBS1 (induced) | note: MDC1-NBS1 interaction regulates intra-S-phase checkpoint activation | PMID 18678890
- T331 phosphorylation: FGFIDSDtDAEEERI | function: molecular association, regulation | process: cell cycle regulation | protein binding: NBS1 (induced) | note: MDC1-NBS1 interaction regulates intra-S-phase checkpoint activation | PMID 18678890
- S376 phosphorylation: LQESQAGsDTDVEEG | function: molecular association, regulation | process: cell cycle regulation | protein binding: NBS1 (induced) | note: MDC1-NBS1 interaction regulates intra-S-phase checkpoint activation | PMID 18678890
- T378 phosphorylation: ESQAGSDtDVEEGKA | function: molecular association, regulation | process: cell cycle regulation | protein binding: NBS1 (induced) | note: MDC1-NBS1 interaction regulates intra-S-phase checkpoint activation | PMID 18678890
- S402 phosphorylation: QASMVINsDTDDEEE | function: molecular association, regulation | process: cell cycle regulation | protein binding: NBS1 (induced) | note: MDC1-NBS1 interaction regulates intra-S-phase checkpoint activation | PMID 18678890
- T404 phosphorylation: SMVINSDtDDEEEVS | function: molecular association, regulation | process: cell cycle regulation | protein binding: NBS1 (induced) | note: MDC1-NBS1 interaction regulates intra-S-phase checkpoint activation | PMID 18678890
- S453 phosphorylation: QTTTERDsDTDVEEE | function: molecular association, regulation | process: cell cycle regulation | protein binding: NBS1 (induced) | note: MDC1-NBS1 interaction regulates intra-S-phase checkpoint activation | PMID 18678890
- T455 phosphorylation: TTERDSDtDVEEEEL | function: molecular association, regulation | process: cell cycle regulation | protein binding: NBS1 (induced) | note: MDC1-NBS1 interaction regulates intra-S-phase checkpoint activation | PMID 18678890
- T847 phosphorylation: PERQTDVtGEEELTK | function: molecular association, regulation | process: cell cycle regulation | protein binding: TOP2A (disrupted) | PMID 24349352
- K1840 sumoylation: SQKTVIIkEEEEDTA | function: protein degradation; molecular association, regulation; ubiquitination | process: DNA repair, induced; DNA repair, altered | protein binding: CtIP (induced); RAD51 (induced) | note: recruitment of ataxin-3 to DSBs is dependent on SUMOylation; SENP2 regulates MDC1 SUMOylation DSB repair responses | PMID 22635276; 28275011; 30796017
- K1977 ubiquitylation: VTDPEQEkNFGFSLQ | function: molecular association, regulation; intracellular localization | process: DNA repair, induced | protein binding: RAP80 (induced) | note: focus formation of RAP80-BRCA1 complex to DSBs for repair | PMID 21857162
